CGB8 (chorionic gonadotropin, beta polypeptide 8)
Signalling relations curated in SPIKE. Organism: Homo sapiens.

- Interacts with: CGA [PMID 7922031]